Curated model of A. baumannii AYE (BioModels MODEL2406250007): Lysine biosynthesis
Organism: Acinetobacter baumannii AYE
10 reactions and 14 genes.

reaction | equation | compartment | EC | gene rule | PMID
Succinyldiaminopimelate transaminase | 2-Oxoglutarate + N-Succinyl-LL-2,6-diaminoheptanedioate ⇌ L-Glutamate + N-Succinyl-2-L-amino-6-oxoheptanedioate | cytosol | 2.6.1.17 | ABAYE_RS11080 | -
Succinyl-diaminopimelate desuccinylase | H2O + N-Succinyl-LL-2,6-diaminoheptanedioate → LL-2,6-Diaminoheptanedioate + Succinate | cytosol | 3.5.1.18 | ABAYE_RS03915 | -
Diaminopimelate epimerase | LL-2,6-Diaminoheptanedioate ⇌ Meso-2,6-Diaminoheptanedioate | cytosol | 5.1.1.7 | ABAYE_RS04830 | -
Diaminopimelate decarboxylase | Meso-2,6-Diaminoheptanedioate + H+ → CO2 + L-Lysine | cytosol | 4.1.1.20 | ABAYE_RS04825 | -
Lysyl-tRNA synthetase | ATP + L-Lysine + TRNA(Lys) → AMP + L-Lysine-tRNA (Lys) + Diphosphate | cytosol | 6.1.1.6 | ABAYE_RS04800 or ABAYE_RS13945 | -
Dihydrodipicolinate synthase | L-Aspartate 4-semialdehyde + Pyruvate → 2,3-Dihydrodipicolinate + 2 H2O + H+ | cytosol | - | ABAYE_RS00850 or ABAYE_RS12040 or ABAYE_RS14345 or ABAYE_RS18220 | -
Dihydrodipicolinate reductase (NADPH) | 2,3-Dihydrodipicolinate + H+ + Nicotinamide adenine dinucleotide phosphate - reduced → Nicotinamide adenine dinucleotide phosphate + 2,3,4,5-Tetrahydrodipicolinate | cytosol | 1.3.1.26 | ABAYE_RS00740 | -
Tetrahydrodipicolinate succinylase | H2O + Succinyl-CoA + 2,3,4,5-Tetrahydrodipicolinate → Coenzyme A + N-Succinyl-2-L-amino-6-oxoheptanedioate | cytosol | 2.3.1.117 | ABAYE_RS05125 | -
Homoserine dehydrogenase  NADH   irreversible | L-Aspartate 4-semialdehyde + H+ + Nicotinamide adenine dinucleotide - reduced ⇌ L-Homoserine + Nicotinamide adenine dinucleotide | cytosol | 1.1.1.3 | ABAYE_RS09930 or ABAYE_RS17565 | -
Homoserine dehydrogenase (NADPH) | L-Homoserine + Nicotinamide adenine dinucleotide phosphate ⇌ L-Aspartate 4-semialdehyde + H+ + Nicotinamide adenine dinucleotide phosphate - reduced | cytosol | 1.1.1.3 | ABAYE_RS09930 or ABAYE_RS17565 | -

Genes: ABAYE_RS00850, ABAYE_RS12040, ABAYE_RS14345, ABAYE_RS18220, ABAYE_RS00740, ABAYE_RS05125, ABAYE_RS11080, ABAYE_RS03915, ABAYE_RS04830, ABAYE_RS04825, ABAYE_RS04800, ABAYE_RS13945, ABAYE_RS09930, ABAYE_RS17565